Organism: Bos taurus
Type: enzyme
EC: 5.3.2.2
General function: Secondary metabolites biosynthesis, transport and catabolism
Specific function: May have hydrolase activity.

## Associated metabolites
Calcium; Magnesium

Protein: Fumarylacetoacetate hydrolase domain-containing protein 2 (gene FAHD2, UniProt Q2KIB0, BMDBP00506)